17-beta Hydroxysteroid Dehydrogenase III Deficiency
Source: PathBank, through Pathway Commons. Organism: Homo sapiens.
Pathway Commons derived these pairs by rule from the database's reactions. Any PMIDs belong to those reactions, and may not test the pair.

Relations between its molecules:
- AKR1D1 catalyses a step that precedes the step catalysed by HSD17B3.
- CYP17A1 catalyses a step that precedes the step catalysed by HSD3B1 [PMID 1944309, 2243100, 2770297, 9536209, 9931027, 10406467 and 15 more]; SRD5A1 [PMID 7578007, 10049998, 12915666, 14643063].
- CYP19A1 catalyses a step that precedes the step catalysed by HSD17B1 [PMID 2171939, 4370479, 8076586, 9435150, 12568797, 12697717 and 9 more]; SULT1E1 [PMID 4370479, 9435150, 11301044, 16024248, 16030167, 16054388 and 7 more].
- HSD17B1 catalyses a step that precedes the step catalysed by SULT1E1 [PMID 8185618, 11301044, 11535246, 12943747, 16054388, 18161906 and 3 more].
- HSD17B3 catalyses a step that precedes the step catalysed by AKR1D1 [PMID 17071532, 17158782, 25500266]; CYP19A1 [PMID 2171939, 2197970, 4370479, 8075637, 8076586, 8547185 and 8 more].
- HSD3B1 catalyses a step that precedes the step catalysed by CYP17A1 [PMID 1714904, 1944309, 2243100, 2770297, 2843762, 8550762 and 8 more]; SRD5A1 [PMID 1401999, 1673569, 1920284, 2066113, 2082186, 2139411 and 10 more].
- SRD5A1 catalyses a step that precedes the step catalysed by CYP19A1, UGT2B17.
- STS catalyses a step that precedes the step catalysed by HSD3B1 [PMID 1606923, 2770297, 10049998, 10487690, 11134149, 11886493 and 4 more].
- Each of hydron, NAD(+), NADH is consumed under control of HSD17B3.
- dioxygen is consumed under control of CYP19A1.
- 17beta-hydroxy-5alpha-androstan-3-one is consumed under control of SRD5A1.
- androst-4-ene-3,17-dione is consumed under control of CYP19A1 [PMID 2171939, 4370479, 8076586, 8265607, 8530621, 9211678 and 10 more]; HSD17B3 [PMID 2197970, 8075637, 8547185, 9536209, 12429500, 17071532 and 2 more].
- 17beta-estradiol is consumed under control of HSD17B1 [PMID 12697717, 12943747, 16054388, 19027824]; UGT2B11.
- dehydroepiandrosterone sulfate is consumed under control of STS [PMID 16054388].
- UDP-alpha-D-glucuronic acid is consumed under control of UGT2B11.
- 17alpha-hydroxyprogesterone is consumed under control of CYP17A1 [PMID 1714904, 2843762, 7578007, 8550762, 9326943, 9435441 and 12 more].
- estrone is consumed under control of HSD17B1 [PMID 12943747, 16054388, 18855374, 21232530]; SULT1E1 [PMID 7678732, 7779757, 8185618, 11535246].
- testosterone is consumed under control of AKR1D1 [PMID 21185810, 25500266]; CYP19A1 [PMID 2171939, 4370479, 8076586, 11751016, 16030167, 16054388 and 1 more]; HSD17B3; SRD5A1 [PMID 1944596, 2339109, 9208814, 9536209, 17986282]; UGT2B17 [PMID 8798464].
- 3'-phospho-5'-adenylyl sulfate is consumed under control of SULT1E1, SULT2B1.
- Each of 19-hydroxyandrost-4-ene-3,17-dione, 19-hydroxytestosterone, 3,17-dioxoandrost-4-en-19-al is consumed under control of CYP19A1 [PMID 4370479].
- dehydroepiandrosterone is consumed under control of HSD3B1 [PMID 2243100, 2770297, 9536209, 15261307, 16054388]; SULT2B1 [PMID 2268288, 8185618, 9799594, 11457664, 16855051].
- 17alpha-hydroxypregnenolone is consumed under control of CYP17A1 [PMID 7578007, 7893148, 9536209, 9931027, 10049998, 10406467 and 8 more]; HSD3B1 [PMID 1944309, 2243100, 2770297, 12205101, 12832414].
- 5b-Dihydrotestosterone is consumed under control of AKR1D1.
- Each of hydron, NADH is used to produce NAD(+), testosterone.
- dioxygen is used to produce 3,17-dioxoandrost-4-en-19-al, estrone, formic acid, water.
- NAD(+) is used to produce NADH, androst-4-ene-3,17-dione, hydron.
- Each of 17beta-hydroxy-5alpha-androstan-3-one, 5b-Dihydrotestosterone, 19-hydroxytestosterone is used to produce testosterone.
- androst-4-ene-3,17-dione is used to produce 19-hydroxyandrost-4-ene-3,17-dione, NAD(+); testosterone [PMID 2197970, 8075637, 8099587, 8547185, 9536209, 10049998 and 1 more].
- 17beta-estradiol is used to produce estrone [PMID 8099587, 9783542, 12697717, 12943747, 17067289, 19027824 and 3 more]; UDP; 17beta-estradiol 3-glucosiduronic acid [PMID 9295054, 15117964].
- dehydroepiandrosterone sulfate is used to produce dehydroepiandrosterone, sulfate.
- UDP-alpha-D-glucuronic acid is used to produce 17beta-estradiol 3-glucosiduronic acid, UDP.
- 17alpha-hydroxyprogesterone is used to produce androst-4-ene-3,17-dione [PMID 7578007, 10049998, 10406467, 12915666].
- estrone is used to produce 17beta-estradiol [PMID 8099587, 12732193, 12943747, 19027824]; estrone 3-sulfate [PMID 7678732, 7779757, 8185618]; adenosine 3',5'-bismonophosphate.
- testosterone is used to produce 19-hydroxytestosterone, 5b-Dihydrotestosterone, NADH, formic acid, hydron; 17beta-hydroxy-5alpha-androstan-3-one [PMID 1944596, 2339109, 9208814, 9536209, 17986282]; androst-4-ene-3,17-dione [PMID 10049998]; 17beta-estradiol [PMID 2171939, 2208160, 8076586]; testosterone 17-glucosiduronic acid [PMID 9295054, 11300766, 15117964].
- 3'-phospho-5'-adenylyl sulfate is used to produce adenosine 3',5'-bismonophosphate, dehydroepiandrosterone sulfate, estrone 3-sulfate.
- 19-hydroxyandrost-4-ene-3,17-dione is used to produce 3,17-dioxoandrost-4-en-19-al, water.
- dehydroepiandrosterone is used to produce androst-4-ene-3,17-dione [PMID 2243100, 9536209, 12832414]; adenosine 3',5'-bismonophosphate, dehydroepiandrosterone sulfate.
- 17alpha-hydroxypregnenolone is used to produce 17alpha-hydroxyprogesterone [PMID 12205101]; dehydroepiandrosterone [PMID 7578007, 7893148, 9536209, 9931027, 10049998, 10406467 and 1 more].
- 3,17-dioxoandrost-4-en-19-al is used to produce estrone, formic acid, water.
- AKR1D1 controls production of 5b-Dihydrotestosterone, testosterone.
- CYP17A1 controls production of androst-4-ene-3,17-dione [PMID 7578007, 10049998, 10406467, 12915666, 14522586, 15555913 and 6 more]; dehydroepiandrosterone [PMID 7578007, 7893148, 9536209, 9931027, 10049998, 10406467 and 8 more].
- CYP19A1 controls production of formic acid, water; 17beta-estradiol [PMID 2171939, 4370479, 8076586, 9435150, 16024248, 16030167 and 6 more]; estrone [PMID 2171939, 4370479, 8076586, 12568797, 16030167, 16054388]; testosterone [PMID 16949385]; 19-hydroxyandrost-4-ene-3,17-dione, 19-hydroxytestosterone, 3,17-dioxoandrost-4-en-19-al [PMID 4370479].
- HSD17B1 controls production of 17beta-estradiol [PMID 12943747, 16054388, 18855374]; estrone [PMID 12697717, 12943747, 16054388, 19027824].
- HSD17B3 controls production of NAD(+), NADH, androst-4-ene-3,17-dione, hydron; testosterone [PMID 2197970, 8075637, 8547185, 9536209, 12429500, 17071532 and 2 more].
- HSD3B1 controls production of androst-4-ene-3,17-dione [PMID 2243100, 2770297, 9536209, 16054388]; 17alpha-hydroxyprogesterone [PMID 2243100, 12205101].
- SRD5A1 controls production of 17beta-hydroxy-5alpha-androstan-3-one [PMID 1944596, 2339109, 9208814, 9536209, 17986282]; testosterone.
- STS controls production of sulfate [PMID 1539590, 1606923, 2668275, 2765556, 2953589, 2969800 and 9 more]; dehydroepiandrosterone [PMID 2668275, 6957717, 16054388].
- SULT1E1 controls production of estrone 3-sulfate [PMID 7678732, 7779757, 8185618]; adenosine 3',5'-bismonophosphate.
- SULT2B1 controls production of adenosine 3',5'-bismonophosphate, dehydroepiandrosterone sulfate.
- UGT2B11 controls production of UDP [PMID 8687483, 16258079]; 17beta-estradiol 3-glucosiduronic acid.
- UGT2B17 controls production of testosterone 17-glucosiduronic acid.
- hydron reacts with NADH, androst-4-ene-3,17-dione.
- dioxygen reacts with 19-hydroxyandrost-4-ene-3,17-dione, 3,17-dioxoandrost-4-en-19-al.
- NAD(+) reacts with testosterone.
- androst-4-ene-3,17-dione reacts with NADH.
- 17beta-estradiol reacts with UDP-alpha-D-glucuronic acid.
- estrone reacts with 3'-phospho-5'-adenylyl sulfate.
- 3'-phospho-5'-adenylyl sulfate reacts with dehydroepiandrosterone.

Genes (12): AKR1D1, CYP17A1, CYP19A1, HSD17B1, HSD17B3, HSD3B1, SRD5A1, STS, SULT1E1, SULT2B1, UGT2B11, UGT2B17
Small molecules (27): 17alpha-hydroxypregnenolone; 17alpha-hydroxyprogesterone; 17beta-estradiol; 17beta-estradiol 3-glucosiduronic acid; 17beta-hydroxy-5alpha-androstan-3-one; 19-hydroxyandrost-4-ene-3,17-dione; 19-hydroxytestosterone; 3'-phospho-5'-adenylyl sulfate; 3,17-dioxoandrost-4-en-19-al; 5b-Dihydrotestosterone; NAD(+); NADH; UDP; UDP-alpha-D-glucuronic acid; adenosine 3',5'-bismonophosphate; androst-4-ene-3,17-dione; dehydroepiandrosterone; dehydroepiandrosterone sulfate; dioxygen; estrone; estrone 3-sulfate; formic acid; hydron; sulfate; testosterone; testosterone 17-glucosiduronic acid; water